MNXR205789: reaction in the MetaNetX namespace

Reaction: D-glucuronate + Hesperetin 3'-O-glucuronide + H(+) = Hesperetin 3',7-O-diglucuronide + H2O
Mass and charge balanced.
Compounds:
- D-glucuronate (MNXM1105765; chebi:58720), C6H9O7, charge -1, SMILES O=C([O-])[C@H]1OC(O)[C@H](O)[C@@H](O)[C@@H]1O
- Hesperetin 3'-O-glucuronide (MNXM126436; chebi:177255), C22H22O12, charge 0, SMILES COC1=CC=C(C2CC(=O)C3=C(C=C(O)C=C3O)O2)C=C1O[C@@H]1O[C@H](C(=O)O)[C@@H](O)[C@H](O)[C@H]1O
- H(+) (MNXM1; mnx:PROTON), H, charge 1, SMILES [H+]
- Hesperetin 3',7-O-diglucuronide (MNXM126435; hmdb:HMDB0041742), C28H30O18, charge 0, SMILES COC1=CC=C(C2CC(=O)C3=C(C=C(O[C@@H]4O[C@H](C(=O)O)[C@@H](O)[C@H](O)[C@H]4O)C=C3O)O2)C=C1O[C@@H]1O[C@H](C(=O)O)[C@@H](O)[C@H](O)[C@H]1O
- H2O (WATER; mnx:WATER), H2O, charge 0, SMILES [H]O[H]

The same reaction in each source database:
- VMH HST_37_DIGLC_GLCAASE2: Water + Hesperetin 3,7-Diglucuronide => D-glucuronate + Hesperetin 3-O-Glucuronide (Aglycone Of Hesperidin)
- VMH HST_37_DIGLC_GLCAASEe2: Water + Hesperetin 3,7-Diglucuronide => D-glucuronate + Hesperetin 3-O-Glucuronide (Aglycone Of Hesperidin)
- VMH HST_37_DIGLC_GLCAASEe2pp: Water + Hesperetin 3,7-Diglucuronide => D-glucuronate + Hesperetin 3-O-Glucuronide (Aglycone Of Hesperidin)
